Source: MiMeDB, the Microbial Metabolites Database

Reactions (main precursor => main product)
Phosphoadenosine phosphosulfate => Adenosine phosphosulfate; enzyme: 3'(2'),5'-bisphosphate nucleotidase CysQ; found in 1 microbe, among them Escherichia coli; source PathBank
2',3'-Cyclic UMP => 3'-UMP; enzyme: 2',3'-cyclic-nucleotide 2'-phosphodiesterase/3'-nucleotidase; found in 1 microbe, among them Escherichia coli; source PathBank
3'-UMP => Uridine; enzyme: 2',3'-cyclic-nucleotide 2'-phosphodiesterase/3'-nucleotidase; found in 1 microbe, among them Escherichia coli; source PathBank
Cytidine 3'-monophosphate => Cytidine; enzyme: 5'/3'-nucleotidase SurE; found in 65 microbes, among them Escherichia coli, Yersinia enterocolitica, Yersinia pestis, Enterobacter sp. 638, pseudotuberculosis, Cronobacter sakazakii, Citrobacter koseri, Serratia proteamaculans, Salmonella enterica, Shigella boydii, tasmaniensis, Proteus mirabilis, Klebsiella pneumoniae, Escherichia fergusonii, Edwardsiella ictaluri, Bacillus subtilis, Haemophilus influenzae, Shigella flexneri, Sodalis glossinidius, Shigella dysenteriae, Shigella sonnei, Photorhabdus luminescens, Wigglesworthia glossinidia; source RHEA
Guanosine 3'-phosphate => Guanosine; enzyme: 5'/3'-nucleotidase SurE; found in 65 microbes; source RHEA
Uridine 3'-phosphate => Uridine; enzyme: 5'/3'-nucleotidase SurE; found in 65 microbes, among them Escherichia coli, Yersinia enterocolitica, Yersinia pestis, Enterobacter sp. 638, pseudotuberculosis, Cronobacter sakazakii, Citrobacter koseri, Serratia proteamaculans, Salmonella enterica, Shigella boydii, tasmaniensis, Proteus mirabilis, Klebsiella pneumoniae, Escherichia fergusonii, Edwardsiella ictaluri, Bacillus subtilis, Haemophilus influenzae, Shigella flexneri, Sodalis glossinidius, Shigella dysenteriae, Shigella sonnei, Photorhabdus luminescens, Wigglesworthia glossinidia; source RHEA
Adenosine 3'-phosphate => Adenosine; enzyme: 5'/3'-nucleotidase SurE; found in 65 microbes, among them Escherichia coli, Yersinia enterocolitica, Yersinia pestis, Enterobacter sp. 638, pseudotuberculosis, Cronobacter sakazakii, Citrobacter koseri, Serratia proteamaculans, Salmonella enterica, Shigella boydii, tasmaniensis, Proteus mirabilis, Klebsiella pneumoniae, Escherichia fergusonii, Edwardsiella ictaluri, Bacillus subtilis, Haemophilus influenzae, Shigella flexneri, Sodalis glossinidius, Shigella dysenteriae, Shigella sonnei, Photorhabdus luminescens, Wigglesworthia glossinidia; source RHEA
Deoxyadenosine monophosphate => Deoxyadenosine; enzyme: 5'-nucleotidase SurE 1; found in 76 microbes, among them Pyrobaculum aerophilum, Escherichia coli, Yersinia enterocolitica, Yersinia pestis, Enterobacter sp. 638, Klebsiella pneumoniae, pseudotuberculosis, Cronobacter sakazakii, Citrobacter koseri, Salmonella enterica, Shigella boydii, tasmaniensis, Vibrio splendidus, Pectobacterium carotovorum, Shigella flexneri, Shigella dysenteriae, Shigella sonnei, Pectobacterium atrosepticum, Photobacterium profundum, Vibrio vulnificus, Photorhabdus luminescens, Vibrio parahaemolyticus, Shewanella oneidensis, Pasteurella multocida, Vibrio cholerae, Saccharomyces cerevisiae, Schizosaccharomyces pombe, Escherichia virus T5; source RHEA
2'-Deoxyguanosine 5'-monophosphate => Deoxyguanosine; enzyme: 5'-nucleotidase SurE 1; found in 76 microbes, among them Pyrobaculum aerophilum, Escherichia coli, Yersinia enterocolitica, Yersinia pestis, Enterobacter sp. 638, Klebsiella pneumoniae, pseudotuberculosis, Cronobacter sakazakii, Citrobacter koseri, Salmonella enterica, Shigella boydii, tasmaniensis, Vibrio splendidus, Pectobacterium carotovorum, Shigella flexneri, Shigella dysenteriae, Shigella sonnei, Pectobacterium atrosepticum, Photobacterium profundum, Vibrio vulnificus, Photorhabdus luminescens, Vibrio parahaemolyticus, Shewanella oneidensis, Pasteurella multocida, Vibrio cholerae, Saccharomyces cerevisiae, Schizosaccharomyces pombe, Escherichia virus T5; source RHEA
2'-Deoxyuridine 5'-phosphate => 2'-Deoxyuridine; enzyme: 5'-nucleotidase SurE 1; found in 76 microbes, among them Pyrobaculum aerophilum, Escherichia coli, Yersinia enterocolitica, Yersinia pestis, Enterobacter sp. 638, Klebsiella pneumoniae, pseudotuberculosis, Cronobacter sakazakii, Citrobacter koseri, Salmonella enterica, Shigella boydii, tasmaniensis, Vibrio splendidus, Pectobacterium carotovorum, Shigella flexneri, Shigella dysenteriae, Shigella sonnei, Pectobacterium atrosepticum, Photobacterium profundum, Vibrio vulnificus, Photorhabdus luminescens, Vibrio parahaemolyticus, Shewanella oneidensis, Pasteurella multocida, Vibrio cholerae, Saccharomyces cerevisiae, Schizosaccharomyces pombe, Escherichia virus T5; source RHEA
2'-Deoxycytidine 5'-phosphate => Deoxycytidine; enzyme: 5'-nucleotidase SurE 1; found in 76 microbes; source RHEA

Reaction type: Hydrolysis of nucleotide